Regulon: PreQ1 regulon
Species: Oceanobacillus iheyensis HTE831
Database: RegPrecise 3
Biological process: Queuosine biosynthesis
Effector: Pre-queuosine1
Regulator family: RF00522
Regulog: PreQ1 - Bacillales
Regulator type: RNA regulatory element
Size: 5 genes in 3 operons
Method: comparative genomics reconstruction; positions are relative to the first gene's start codon

Regulated operons:
- queF-ypdP. Element: TTTGTTAGAGGTTCT... at -116 (score 47.2). Genes: queF (OB2210): NADPH dependent preQ0 reductase; ypdP (OB2209): Substrate-specific component YpdP (COG1738) of predicted queuosine-regulated ECF transporter.
- queD-queE. Element: TGCAGGAGAGGTTCG... at -244 (score 45.7). Genes: queD (OB2804): Queuosine biosynthesis QueD, PTPS-I; queE (OB2803): Queuosine Biosynthesis QueE Radical SAM.
- queT. Element: TATCACCGTGGTTCG... at -55 (score 52.2). Genes: queT (OB0440): Substrate-specific component QueT (COG4708) of predicted queuosine-regulated ECF transporter.
